Estrone Metabolism
Source: PathBank, through Pathway Commons. Organism: Homo sapiens.
Pathway Commons derived these pairs by rule from the database's reactions. Any PMIDs belong to those reactions, and may not test the pair.

Relations between its molecules:
HSD17B1 catalyses a step that precedes the step catalysed by SULT1E1 [PMID 8185618, 11301044, 11535246, 12943747, 16054388, 18161906 and 3 more].
2-hydroxyestrone is consumed under control of COMT.
Each of 2-methoxyestrone, UDP-alpha-D-glucuronic acid is consumed under control of DNAJB11, ERP29, HSPA5, PDIA2, PDIA4, PDIA6, PPIB, SDF2L1, UGT1A1.
S-adenosyl-L-methionine is consumed under control of COMT [PMID 1847521].
17beta-estradiol is consumed under control of CYP3A5; HSD17B1 [PMID 12697717, 12943747, 16054388, 19027824].
estrone is consumed under control of CYP1A1 [PMID 15805301]; CYP3A5, DNAJB11, ERP29, HSPA5, PDIA2, PDIA4, PDIA6, PPIB, SDF2L1; HSD17B1 [PMID 12943747, 16054388, 18855374, 21232530]; SULT1E1 [PMID 7678732, 7779757, 8185618, 11535246]; UGT1A1 [PMID 15117964, 15472229].
3'-phospho-5'-adenylyl sulfate is consumed under control of SULT1E1.
Each of estriol, 16alpha-hydroxyestrone is consumed under control of HSD17B1.
2-hydroxyestrone is used to produce 2-methoxyestrone, S-adenosyl-L-homocysteine [PMID 9380738, 11559542].
2-methoxyestrone is used to produce 2-methoxyestrone 3-O-(beta-D-glucuronide), UDP.
S-adenosyl-L-methionine is used to produce 2-methoxyestrone [PMID 9380738, 11559542]; S-adenosyl-L-homocysteine [PMID 1528988, 1594447, 1847521, 1965190, 2001229, 2403362 and 29 more].
17beta-estradiol is used to produce estrone [PMID 8099587, 9783542, 12697717, 12943747, 17067289, 19027824 and 3 more]; estriol.
UDP-alpha-D-glucuronic acid is used to produce 2-methoxyestrone 3-O-(beta-D-glucuronide), UDP, estrone 3-O-(beta-D-glucuronide).
estrone is used to produce 2-hydroxyestrone [PMID 1449532, 9380738]; 17beta-estradiol [PMID 8099587, 12732193, 12943747, 19027824]; estrone 3-sulfate [PMID 7678732, 7779757, 8185618]; UDP, adenosine 3',5'-bismonophosphate; estrone 3-O-(beta-D-glucuronide) [PMID 9295054, 15117964]; 16alpha-hydroxyestrone [PMID 10337002, 12038704].
3'-phospho-5'-adenylyl sulfate is used to produce adenosine 3',5'-bismonophosphate, estrone 3-sulfate.
estriol is used to produce 16alpha-hydroxyestrone.
16alpha-hydroxyestrone is used to produce estriol.
COMT controls production of 2-methoxyestrone; S-adenosyl-L-homocysteine [PMID 1847521].
CYP1A1 controls production of 2-hydroxyestrone.
CYP3A5 controls production of 16alpha-hydroxyestrone, estriol.
Each of DNAJB11, ERP29, HSPA5, PDIA2, PDIA4, PDIA6, PPIB, SDF2L1 controls production of 2-methoxyestrone 3-O-(beta-D-glucuronide), UDP, estrone 3-O-(beta-D-glucuronide).
HSD17B1 controls production of 17beta-estradiol [PMID 12943747, 16054388, 18855374]; estrone [PMID 12697717, 12943747, 16054388, 19027824]; 16alpha-hydroxyestrone, estriol.
SULT1E1 controls production of estrone 3-sulfate [PMID 7678732, 7779757, 8185618]; adenosine 3',5'-bismonophosphate.
UGT1A1 controls production of UDP [PMID 1339448, 3082969, 4639028, 6654901, 6796486, 8027054 and 2 more]; 2-methoxyestrone 3-O-(beta-D-glucuronide), estrone 3-O-(beta-D-glucuronide).
2-hydroxyestrone reacts with S-adenosyl-L-methionine [PMID 9380738, 11559542].
2-methoxyestrone reacts with UDP-alpha-D-glucuronic acid.
UDP-alpha-D-glucuronic acid reacts with estrone.
estrone reacts with 3'-phospho-5'-adenylyl sulfate.
Found in complexes with one another: DNAJB11, ERP29, HSPA5, PDIA2, PDIA4, PDIA6, PPIB, SDF2L1, UGT1A1.

Genes (14): COMT, CYP1A1, CYP3A5, DNAJB11, ERP29, HSD17B1, HSPA5, PDIA2, PDIA4, PDIA6, PPIB, SDF2L1, SULT1E1, UGT1A1
Small molecules (15): 16alpha-hydroxyestrone; 17beta-estradiol; 2-hydroxyestrone; 2-methoxyestrone; 2-methoxyestrone 3-O-(beta-D-glucuronide); 3'-phospho-5'-adenylyl sulfate; S-adenosyl-L-homocysteine; S-adenosyl-L-methionine; UDP; UDP-alpha-D-glucuronic acid; adenosine 3',5'-bismonophosphate; estriol; estrone; estrone 3-O-(beta-D-glucuronide); estrone 3-sulfate